Organism: Canis lupus familiaris
Source: CORUM 5.0

Subunits:
ECT2
PARD3
PARD6A
PRKCZ

Complex: ECT2-PARD6A-PARD3-PRKCZ complex